CD33 (CD33 molecule)
Signalling relations curated in SPIKE. Organism: Homo sapiens.

- Interacts with: PTPN6 (IP) [PMID 16189514]; PTPN11 (IP) [PMID 16189514]